Text mining of the figure suggests these Homo sapiens genes: DDR1, AKT1, FOXO1, SRC, NFKB1, MYOD1, MEF2D, MEF2C

Caption: Predicted Regulatory Networks Influencing Muscle Fiber Type Transition by ECM Coatings. (a) Collagen I-induced slow fiber type transition: This network model illustrates how Collagen I binding to integrin β1 and DDR1 activates pathways such as calcineurin/NFATC, MEF2, MYOD, AMPK, PI3K/AKT, and ERK1. These pathways collectively drive mitochondrial biogenesis, oxidative phosphorylation, and upregulation of slow-type fiber contractile proteins. Inhibition of FOXO1 and NFKB1 further supports oxidative muscle characteristics. (b) fibronectin/Geltrex™-induced fast fiber type transition: This network depicts how fibronectin and Geltrex™ binding to integrins α5, α6, syndecan, and integrin α1 triggers FAK1/Src, ERK2, and HIFα signaling pathways, which promote actin cytoskeleton reorganization and focal adhesion assembly. Activation of HIF1A, FOXO1, NFKB1, and ERK2 facilitates the shift toward the glycolytic muscle fiber phenotype, characterized by the upregulation of fast-twitch fiber markers
Paper: Enhancing Skeletal Muscle Fiber Type Transition Through Substrate Coating Alteration in Myoblast Cell Culture. Yhusi Karina Riskawati, et al. Int J Mol Sci. 2025 Jun;26(12). PMC12192587, F5
Pathway figure: Predicted Regulatory Networks Influencing Muscle Fiber Type Transition by ECM Coatings
